quinaldic acid
Danio rerio, Comparative Toxicogenomics Database, MeSH C008898

Effects on cell and tissue processes:
- [Cadmium affects metabolic process] which results in decreased abundance of quinaldic acid, in Intestines (PMID 39288879)
- [[Cadmium co-treated with [Polyvinyl Chloride results in increased abundance of Microplastics]] affects metabolic process] which results in decreased abundance of quinaldic acid, in Intestines (PMID 39288879)
- [[Polyvinyl Chloride results in increased abundance of Microplastics] which affects metabolic process] which results in decreased abundance of quinaldic acid, in Intestines (PMID 39288879)
